cyanopeptolin 1138 biosynthetic gene cluster from Planktothrix agardhii NIVA-CYA 116 (MIBiG BGC0000331)

Organism: Planktothrix agardhii NIVA-CYA 116 (NCBI taxon 329558)
Biosynthetic class: NRPS, Type I
Locus: DQ837301.1
Annotation: completeness unknown, quality questionable.

Compounds
- cyanopeptolin 1138: C55H75N7O17S, 1137.4940 Da; class Peptide alkaloid; SMILES CCC(C)C1C(=O)OC(C(C(=O)NC(C(=O)NC2CCC(N(C2=O)C(C(=O)N(C(C(=O)N1)CC3=CC=CC=C3)C)C(C)CC)O)CCC4=CC=C(C=C4)O)NC(=O)C(CCC5=CC=C(C=C5)O)NC(=O)C(COS(=O)(=O)O)OC)C; structure evidence: MS/MS [PMID 17921284, PMID 18727817]; database ids pubchem:85238480, npatlas:NPA027404, cyanometdb:CyanoMetDB_0408

Genes, in cluster order
- ociD (ABI26076.1; 687 aa, - strand): Transporter. predicted role: transport
- ociA (ABI26077.1; 3477 aa, + strand): NRPS. predicted role: biosynthetic; domain order FkbH - PCP - Condensation_LCL - AMP-binding - PCP - Condensation_LCL - AMP-binding - PCP
- ociB (ABI26078.1; 4728 aa, + strand): NRPS. predicted role: biosynthetic; domain order Condensation_LCL - AMP-binding - PCP - Condensation_LCL - AMP-binding - PCP - Condensation_LCL - AMP-binding - PCP - Condensation_LCL - AMP-binding - nMT - PCP
- ociC (ABI26079.1; 1417 aa, + strand): NRPS. predicted role: biosynthetic; domain order Condensation_LCL - AMP-binding - PCP - Thioesterase

Assembly line
Modules named Unk have no recorded position, so they may be out of order or listed twice.
Module Unk01 on ociA (NRPS type1): adenylation selecting homotyrosine [Structure-based inference [PMID 17921284]]
Module Unk02 on ociA (NRPS type1): adenylation selecting threonine [Structure-based inference [PMID 17921284]]
Module Unk03 on ociB (NRPS type1): adenylation selecting homotyrosine [Structure-based inference [PMID 17921284]]
Module Unk04 on ociB (NRPS type1): adenylation selecting 3-amino-6-hydroxy-2-piperidone [Structure-based inference [PMID 17921284]]
Module Unk05 on ociB (NRPS type1): adenylation selecting isoleucine [Structure-based inference [PMID 17921284]]
Module Unk06 on ociB (NRPS type1): adenylation selecting phenylalanine [Structure-based inference [PMID 17921284]]
Module Unk07 on ociC (NRPS type1): adenylation selecting isoleucine [Structure-based inference [PMID 17921284]]

References: PMID 17921284, PMID 18727817